Menaquinone biosynthesis in Xanthomonas citri pv. citri (strain 306)

Class: Quinol/quinone metabolism

Sub-pathway: menaquinol from 1,4-dihydroxy-2-naphthoate
Step 2 of 2: Ubiquinone/menaquinone biosynthesis C-methyltransferase UbiE, gene ubiE (XAC0643), UniProt Q8PPP2, EC 2.1.1.163, 2.1.1.201
  a 2-demethylmenaquinol + S-adenosyl-L-methionine = a menaquinol + S-adenosyl-L-homocysteine + H(+) [RHEA:42640]
  a 2-methoxy-6-(all-trans-polyprenyl)benzene-1,4-diol + S-adenosyl-L-methionine = a 5-methoxy-2-methyl-3-(all-trans-polyprenyl)benzene-1,4-diol + S-adenosyl-L-homocysteine + H(+) [RHEA:28286]
  Function: Methyltransferase required for the conversion of demethylmenaquinol (DMKH2) to menaquinol (MKH2) and the conversion of 2-polyprenyl-6-methoxy-1,4-benzoquinol (DDMQH2) to 2-polyprenyl-3-methyl-6-methoxy-1,4-benzoquinol (DMQH2).
  Evidence for the pathway: by sequence model
